MNXR131434: carboxylesterase

Reaction: 3-Methylbutanol-cysteinylglycine + H2O = glycine + felinine
Not balanced or not checked.
EC numbers: 3.1.1.1 (carboxylesterase)

The same reaction in each source database:
- SABIO-RK 12672: H2O + 3-Methylbutanol-cysteinylglycine = Glycine + Felinine
